Organism: Leptospira biflexa serovar Patoc (strain Patoc 1 / Ames)

Sub-pathway: L-methionine from S-methyl-5-thio-alpha-D-ribose 1-phosphate
Step 1 of 6: Methylthioribose-1-phosphate isomerase, gene mtnA (LBF_2827), UniProt B0SFD6, EC 5.3.1.23
  5-(methylsulfanyl)-alpha-D-ribose 1-phosphate = 5-(methylsulfanyl)-D-ribulose 1-phosphate [RHEA:19989]
  Evidence for the pathway: by sequence model
Step 2 of 6: Methylthioribulose-1-phosphate dehydratase, gene mtnB (LBF_4193), UniProt B0SII1, EC 4.2.1.109
  5-(methylsulfanyl)-D-ribulose 1-phosphate = 5-methylsulfanyl-2,3-dioxopentyl phosphate + H2O [RHEA:15549]
  Cofactors: Zn(2+)
  Function: Catalyzes the dehydration of methylthioribulose-1-phosphate (MTRu-1-P) into 2,3-diketo-5-methylthiopentyl-1-phosphate (DK-MTP-1-P).
  Evidence for the pathway: by sequence model
Step 3 of 6: Enolase-phosphatase E1, gene mtnC (LBF_2858), UniProt B0SFG5, EC 3.1.3.77
  5-methylsulfanyl-2,3-dioxopentyl phosphate + H2O = 1,2-dihydroxy-5-(methylsulfanyl)pent-1-en-3-one + phosphate [RHEA:21700]
  Cofactors: Mg(2+)
  Evidence for the pathway: by sequence model
Step 4 of 6: Enolase-phosphatase E1, gene mtnC (LBF_2858), UniProt B0SFG5, EC 3.1.3.77
  5-methylsulfanyl-2,3-dioxopentyl phosphate + H2O = 1,2-dihydroxy-5-(methylsulfanyl)pent-1-en-3-one + phosphate [RHEA:21700]
  Cofactors: Mg(2+)
  Evidence for the pathway: by sequence model
Step 5 of 6: Acireductone dioxygenase, gene mtnD (LBF_1254), UniProt B0SFU6, EC 1.13.11.54, 1.13.11.53
  1,2-dihydroxy-5-(methylsulfanyl)pent-1-en-3-one + O2 = 3-(methylsulfanyl)propanoate + CO + formate + 2 H(+) [RHEA:14161]
  1,2-dihydroxy-5-(methylsulfanyl)pent-1-en-3-one + O2 = 4-methylsulfanyl-2-oxobutanoate + formate + 2 H(+) [RHEA:24504]
  Cofactors: Fe(2+), Ni(2+)
  Function: Catalyzes 2 different reactions between oxygen and the acireductone 1,2-dihydroxy-3-keto-5-methylthiopentene (DHK-MTPene) depending upon the metal bound in the active site. Fe-containing acireductone dioxygenase (Fe-ARD) produces formate and 2-keto-4-methylthiobutyrate (KMTB), the alpha-ketoacid precursor of methionine in the methionine recycle pathway. Ni-containing acireductone dioxygenase (Ni-ARD) produces methylthiopropionate, carbon monoxide and formate, and does not lie on the methionine recycle pathway.
  Evidence for the pathway: by sequence model

Pathway: L-methionine biosynthesis via salvage pathway (amino-acid biosynthesis) in Leptospira biflexa serovar Patoc (strain Patoc 1 / Ames).
